L-serine biosynthesis in Proteus mirabilis (strain HI4320)

Class: Amino-acid biosynthesis

Sub-pathway: L-serine from 3-phospho-D-glycerate
Step 2 of 3: Phosphoserine aminotransferase, gene serC (PMI0711), UniProt B4ET24, EC 2.6.1.52
  O-phospho-L-serine + 2-oxoglutarate = 3-phosphooxypyruvate + L-glutamate [RHEA:14329]
  4-(phosphooxy)-L-threonine + 2-oxoglutarate = (R)-3-hydroxy-2-oxo-4-phosphooxybutanoate + L-glutamate [RHEA:16573]
  Cofactors: pyridoxal 5'-phosphate
  Location: Cytoplasm
  Function: Catalyzes the reversible conversion of 3-phosphohydroxypyruvate to phosphoserine and of 3-hydroxy-2-oxo-4-phosphonooxybutanoate to phosphohydroxythreonine.
  Evidence for the pathway: by sequence model
